Curated chemical-gene interactions, Comparative Toxicogenomics Database
Organism: Mus musculus

The compound results in increased expression of protein:
- Il23a, Il6, Tnf (PMID 19575532)

The compound results in increased activity of protein:
- Ahcy (PMID 22945834)

The compound results in decreased expression of protein:
- Cp (PMID 24013775)

The compound results in decreased expression of mRNA:
- Dnmt3a (PMID 22945834)

Interactions in context:
- the compound promotes the reaction [ATP7B protein mutant form results in decreased expression of AHCY protein] (PMID 22945834)
- the compound inhibits the reaction [ATP7B mutant form results in increased expression of IL1B protein] (PMID 38761876)
- the compound inhibits the reaction [ATP7B mutant form results in increased expression of IL6 protein] (PMID 38761876)
- the compound inhibits the reaction [ATP7B mutant form results in increased expression of MYD88 protein] (PMID 38761876)
- the compound inhibits the reaction [ATP7B mutant form results in increased expression of PTGS2 protein] (PMID 38761876)
- the compound inhibits the reaction [ATP7B mutant form results in increased expression of RELA protein] (PMID 38761876)
- the compound inhibits the reaction [ATP7B mutant form results in increased expression of TLR4 protein] (PMID 38761876)
- the compound inhibits the reaction [ATP7B mutant form results in increased expression of TNF protein] (PMID 38761876)
- the compound inhibits the reaction [ATP7B protein mutant form results in increased abundance of Copper] (PMID 22945834)
- the compound inhibits the reaction [ATP7B protein mutant form results in increased expression of TNF mRNA] (PMID 22945834)
- the compound promotes the reaction [ATP7B protein mutant form results in decreased expression of CPT1A protein] (PMID 22945834)
- the compound promotes the reaction [ATP7B protein mutant form results in decreased expression of DNMT3B mRNA] (PMID 22945834)
- the compound promotes the reaction [ATP7B protein mutant form results in decreased expression of HSPA5 protein] (PMID 22945834)
- the compound promotes the reaction [ATP7B protein mutant form results in decreased expression of PPARA mRNA] (PMID 22945834)
- the compound promotes the reaction [ATP7B protein mutant form results in decreased expression of SREBF1 mRNA] (PMID 22945834)
- the compound inhibits the reaction [NLRP3 mutant form results in increased expression of BAX protein] (PMID 38761876)
- the compound inhibits the reaction [NLRP3 mutant form results in decreased expression of BCL2 protein] (PMID 38761876)
- the compound inhibits the reaction [NLRP3 mutant form results in increased cleavage of CASP1 protein] (PMID 38761876)
- the compound inhibits the reaction [NLRP3 mutant form results in increased cleavage of CASP3 protein] (PMID 38761876)
- the compound inhibits the reaction [NLRP3 mutant form results in increased cleavage of CASP8 protein] (PMID 38761876)
- the compound inhibits the reaction [NLRP3 mutant form results in increased cleavage of GSDMD protein] (PMID 38761876)
- the compound inhibits the reaction [NLRP3 mutant form results in increased expression of and results in increased phosphorylation of MLKL protein] (PMID 38761876)
- the compound inhibits the reaction [NLRP3 mutant form results in increased expression of and results in increased phosphorylation of RIPK3 protein] (PMID 38761876)
- the compound inhibits the reaction [NLRP3 mutant form results in increased expression of TLR4 protein] (PMID 38761876)

Effects on cell and tissue processes:
- the compound inhibits the reaction [ATP7B mutant form results in increased apoptotic process], in Testis (PMID 38761876)
- the compound affects blood vessel morphogenesis, in Blood Vessels (PMID 24013775)
- the compound results in decreased cell cycle, in Cell Line, Transformed (PMID 3170647)
- the compound results in decreased cell population proliferation, in Cell Line, Transformed (PMID 3170647)
- the compound inhibits the reaction [ATP7B protein mutant form results in increased DNA hypomethylation], in Liver (PMID 22945834)
- the compound inhibits the reaction [ATP7B mutant form results in decreased mitochondrion organization], in Testis, Mitochondria (PMID 38761876)
- the compound results in increased positive regulation of T cell extravasation, in CD4-Positive T-Lymphocytes (PMID 24013775)
- the compound inhibits the reaction [ATP7B mutant form results in decreased spermatogenesis], in Seminiferous Tubules (PMID 38761876)
- the compound inhibits the reaction [ATP7B mutant form results in decreased spermatogenesis], in Epididymis (PMID 38761876)

Compound: Penicillamine (MeSH D010396)
